EC 3.4.22.7: asclepain (BRENDA)

Protein:
- Asclepias mexicana, Asclepias speciosa, Asclepias syriaca, Asclepias sp., Asclepias curassavica, Gomphocarpus fruticosus [Greenberg 1955, Lynn 1983, Liggieri 2004, Morcelle 2009, Pardo 2010]
- 10 asclepain forms; Asclepias glaucescens, Asclepias glaucescens H.B.K [Tablero 1991]
- asclepain A1, A2, A3, A4, A5, and asclepain B1, B2, B3, B4 and B5; Asclepias syriaca [Lynn K.R.; Brockbank 1980]
- asclepain A3 and B5; Asclepias syriaca [Brockbank 1979]
- asclepain A4 and B1; Asclepias sp. [Lynn 1982]
- B5BLP0; Gomphocarpus fruticosus subsp. fruticosus [Trejo 2009]
- B7VF64, B7VF65; Asclepias curassavica [Obregon 2009]
- B7VF64, B7VF65 (B7VF64: fragment; scarlet milkweed; B7VF65: fragment; scarlet milkweed); Asclepias curassavica [Liggieri 2009]
- B7VF65; Asclepias curassavica [Karpagam 2013]

Natural substrates and products:
- asclepain cI is the main active enzyme, but shows lower specific activity than asclepain cII, which is the minor proteolytic component in the latex, overview; Asclepias curassavica [Liggieri 2009]
- asclepain cII is the minor proteolytic component in the latex, but shows higher specific activity than asclepain cI, the main active enzyme, overview; Asclepias curassavica [Liggieri 2009]
- ascpelain f shows low milk clotting activity; Gomphocarpus fruticosus [Pardo 2010]
- casein + H2O -> ? (about 50% degradation after 6 h); Gomphocarpus fruticosus [Pardo 2010]

Substrates and products:
- no activity towards N-alpha-benzyloxycarbonyl-L-Val-4-nitrophenyl ester, N-alpha-benzyloxycarbonyl-L-Leu-4-nitrophenyl ester, N-alpha-benzyloxycarbonyl-L-Ile-4-nitrophenyl ester, and N-alpha-benzyloxycarbonyl-L-Lys-4-nitrophenyl ester; Asclepias curassavica [Liggieri 2009]
- no activity towards Nalpha-carbobenzoxy-L-Leu-4-nitrophenyl ester, Nalpha-carbobenzoxy-L-Asn-4-nitrophenyl ester, Nalpha-carbobenzoxy-L-Trp-4-nitrophenyl ester, Nalpha-carbobenzoxy-L-Val-4-nitrophenyl ester, Nalpha-carbobenzoxy-L-Asp-4-nitrophenyl ester, Nalpha-carbobenzoxy-L-lys-4-nitrophenyl ester, Nalpha-carbobenzoxy-L-Phe-4-nitrophenyl ester, Nalpha-carbobenzoxy-L-Pro-4-nitrophenyl ester, and Nalpha-carbobenzoxy-L-Ile-4-nitrophenyl ester; Gomphocarpus fruticosus [Pardo 2010]
- the peptide PFLNA is a poor substrate for asclepain cII; Asclepias curassavica [Liggieri 2009]
- azocasein + H2O -> ?; Asclepias curassavica [Liggieri 2004]
- benzoyl-L-Arg-p-nitroanilide + H2O -> benzoyl-L-Arg + 4-nitroaniline; Asclepias syriaca [Brockbank 1979]
- casein + H2O -> ?; Asclepias syriaca, Asclepias glaucescens, Asclepias glaucescens H.B.K, Asclepias curassavica [Brockbank 1979, Tablero 1991, Liggieri 2009]
- L-pyroglutamyl-L-phenylalanyl-L-leucine 4-nitroanilide + H2O -> L-pyroglutamyl-L-phenylalanyl-L-leucine + 4-nitroaniline (very low activity); Asclepias curassavica [Liggieri 2009]
- L-pyroglutamyl-L-phenylalanyl-L-leucine-4-nitroanilide + H2O -> ?; Asclepias curassavica [Liggieri 2004]
- L-pyroglutamyl-Phe-Leu-p-nitroanilide + H2O -> L-pyroglutamyl-Phe-Leu + p-nitroaniline; Asclepias curassavica [Morcelle 2009]
- N-acetyl-L-tryptophanamide + H2O -> N-acetyl-L-Trp + NH3; Asclepias glaucescens, Asclepias glaucescens H.B.K [Tablero 1991]
- N-alpha-benzyloxycarbonyl-Gly-4-nitrophenyl ester + H2O -> N-alpha-benzyloxycarbonyl-Gly + 4-nitrophenol; Asclepias curassavica [Liggieri 2009]
- N-alpha-benzyloxycarbonyl-L-Ala-4-nitrophenyl ester + H2O -> N-alpha-benzyloxycarbonyl-L-Ala + 4-nitrophenol; Asclepias curassavica [Liggieri 2009]
- N-alpha-benzyloxycarbonyl-L-Asn-4-nitrophenyl ester + H2O -> N-alpha-benzyloxycarbonyl-L-Asn + 4-nitrophenol; Asclepias curassavica [Liggieri 2009]
- N-alpha-benzyloxycarbonyl-L-Asp-4-nitrophenyl ester + H2O -> N-alpha-benzyloxycarbonyl-L-Asp + 4-nitrophenol (asclepain cII has highest endoesterolytic activity using N-alpha-benzyloxycarbonyl-amino acid p-nitrophenyl esters with L-Asp as amino acid); Asclepias curassavica [Liggieri 2009]
- N-alpha-benzyloxycarbonyl-L-Gln-4-nitrophenyl ester + H2O -> N-alpha-benzyloxycarbonyl-L-Gln + 4-nitrophenol; Asclepias curassavica [Liggieri 2009]
- N-alpha-benzyloxycarbonyl-L-Tyr-4-nitrophenyl ester + H2O -> N-alpha-benzyloxycarbonyl-L-Tyr + 4-nitrophenol; Asclepias curassavica [Liggieri 2009]
- N-Benzoyl-L-Arg ethyl ester + H2O -> N-Benzoyl-L-Arg + ethanol; Asclepias glaucescens, Asclepias glaucescens H.B.K [Tablero 1991]
- N-carbobenzoxy-Gly p-nitrophenyl ester + H2O -> N-carbobenzoxy-Gly + p-nitrophenol; Asclepias syriaca [Brockbank 1979]
- N-carbobenzoxy-L-Ala 4-nitrophenyl ester + H2O -> N-carbobenzoxy-L-Ala + 4-nitrophenol (47% of the activity with N-carbobenzoxy-L-Gln 4-nitrophenyl ester); Asclepias curassavica [Liggieri 2004]
- N-carbobenzoxy-L-Gln 4-nitrophenyl ester + H2O -> N-carbobenzoxy-L-Gln + 4-nitrophenol; Asclepias curassavica [Liggieri 2004]
- N-carbobenzoxy-L-Ile 4-nitrophenyl ester + H2O -> N-carbobenzoxy-L-Ile + 4-nitrophenol (59% of the activity with N-carbobenzoxy-L-Gln 4-nitrophenyl ester); Asclepias curassavica [Liggieri 2004]
- N-carbobenzoxy-L-Lys 4-nitrophenyl ester + H2O -> N-carbobenzoxy-L-Lys + 4-nitrophenol (78% of the activity with N-carbobenzoxy-L-Gln 4-nitrophenyl ester); Asclepias curassavica [Liggieri 2004]
- N-carbobenzoxy-L-Tyr 4-nitrophenyl ester + H2O -> N-carbobenzoxy-L-Tyr + 4-nitrophenol (51% of the activity with N-carbobenzoxy-L-Gln 4-nitrophenyl ester); Asclepias curassavica [Liggieri 2004]
- N-carbobenzoxy-Leu p-nitrophenyl ester + H2O -> N-carbobenzoxy-Leu + p-nitrophenol; Asclepias syriaca [Brockbank 1979]
- N-carbobenzoxy-Lys p-nitrophenyl ester + H2O -> N-carbobenzoxy-Lys + 4-nitrophenol; Asclepias syriaca [Lynn K.R.; Brockbank 1980]
- N-carbobenzoxy-Tyr p-nitrophenyl ester + H2O -> N-carbobenzoxy-Tyr + p-nitrophenol; Asclepias syriaca [Brockbank 1979]
- N-methanesulfonylglycine 3-bromophenyl ester + H2O -> N-methanesulfonylglycine + 3-bromophenol; Asclepias sp. [Lynn 1982]
- N-methanesulfonylglycine 3-chlorophenyl ester + H2O -> N-methanesulfonylglycine + 3-chlorophenol; Asclepias sp. [Lynn 1982]
- N-methanesulfonylglycine 3-fluorophenyl ester + H2O -> N-methanesulfonylglycine + 3-fluorophenol; Asclepias sp. [Lynn 1982]
- N-methanesulfonylglycine 3-methylphenyl ester + H2O -> N-methanesulfonylglycine + 3-methylphenol; Asclepias sp. [Lynn 1982]
- N-methanesulfonylglycine 3-nitrophenyl ester + H2O -> N-methanesulfonylglycine 3-nitrophenol; Asclepias sp. [Lynn 1982]
- N-methanesulfonylglycine 3-tert-butylphenyl ester + H2O -> N-methanesulfonylglycine + 3-tert-butylphenol; Asclepias sp. [Lynn 1982]
- N-methanesulfonylglycine 4-bromophenyl ester + H2O -> N-methanesulfonylglycine + 4-bromophenol; Asclepias sp. [Lynn 1982]
- N-methanesulfonylglycine 4-chlorophenyl ester + H2O -> N-methanesulfonylglycine + 4-chlorophenol; Asclepias sp. [Lynn 1982]
- N-methanesulfonylglycine 4-fluorophenyl ester + H2O -> N-methanesulfonylglycine + 4-fluorophenol; Asclepias sp. [Lynn 1982]
- N-methanesulfonylglycine 4-methylphenyl ester + H2O -> N-methanesulfonylglycine + 4-methylphenol; Asclepias sp. [Lynn 1982]
- N-methanesulfonylglycine 4-nitrophenyl ester + H2O -> N-methanesulfonylglycine + 4-nitrophenol; Asclepias sp. [Lynn 1982]
- Nalpha-carbobenzoxy-Gly-4-nitrophenyl ester + H2O -> Nalpha-carbobenzoxy-Gly + 4-nitrophenol (about 25% activity compared to Nalpha-carbobenzoxy-L-Ala-4-nitrophenyl ester); Gomphocarpus fruticosus [Pardo 2010]
- Nalpha-carbobenzoxy-L-Ala-4-nitrophenyl ester + H2O -> Nalpha-carbobenzoxy-L-Ala + 4-nitrophenol (100% activity); Gomphocarpus fruticosus [Pardo 2010]
- Nalpha-carbobenzoxy-L-Gln-4-nitrophenyl ester + H2O -> Nalpha-carbobenzoxy-L-Gln + 4-nitrophenol (about 85% activity compared to Nalpha-carbobenzoxy-L-Ala-4-nitrophenyl ester); Gomphocarpus fruticosus [Pardo 2010]
- Nalpha-carbobenzoxy-L-Tyr-4-nitrophenyl ester + H2O -> Nalpha-carbobenzoxy-L-Tyr + 4-nitrophenol (about 20% activity compared to Nalpha-carbobenzoxy-L-Ala-4-nitrophenyl ester); Gomphocarpus fruticosus [Pardo 2010]
- Nalpha-CBZ-L-Gln-4-nitrophenyl ester + H2O -> Nalpha-CBZ-L-Gln + 4-nitrophenol (when assayed on N-alpha-CBZ-amino acid-4-nitrophenyl esters, the enzyme exhibits higher preference for the glutamine derivative); Asclepias curassavica [Liggieri 2009]
- oxidized insulin B chain + H2O detection of cleavage points; products: (not stated); Asclepias sp. [Lynn 1983]
- pGlu-Phe-Leu-p-nitroanilide + H2O -> pGlu-Phe-Leu + p-nitroaniline; Gomphocarpus fruticosus subsp. fruticosus [Trejo 2009]
- Phe-Val-Asn-Ala-His-Leu-CysA-Gly-Ser-His-Leu-Val-Glu-Ala-Leu-Tyr-Leu-Val-CysA-Gly-Glu-Arg-Gly-Phe-Phe-Tyr-Thr-Pro-Lys-Ala + H2O -> Phe-Val-Asn + Ser-His-Leu-Val-Glu-Ala-Leu + Leu-Val-Glu-Ala-Leu-Tyr-Leu-Val-CysA-Gly-Glu + Glu-Arg-Gly-Phe-Phe-Tyr-Thr-Pro-Lys-Ala + Gly-Phe-Phe-Tyr-Thr-Pro-Lys-Ala + Gly-Phe-Phe-Tyr-Thr (product: 14% Phe-Val-Asn + 22% Ser-His-Leu-Val-Glu-Ala-Leu + 15% Leu-Val-Glu-Ala-Leu-Tyr-Leu-Val-CysA-Gly-Glu + 10% Glu-Arg-Gly-Phe-Phe-Tyr-Thr-Pro-Lys-Ala + 10% Gly-Phe-Phe-Tyr-Thr-Pro-Lys-Ala + 13% Gly-Phe-Phe-Tyr-Thr); Asclepias syriaca [Lynn K.R.; Brockbank 1980]
- Z-Arg-p-nitroanilide + H2O -> Z-Arg + p-nitroaniline; Asclepias curassavica [Morcelle 2009]

Inhibitors (-):
- 1,10-phenantroline and pepstatine do not affect the activity of asclepain cII; activity of asclepain cII is inhibited by cysteine proteases inhibitors like E-64, but not by any other protease inhibitors such as 1,10-phenantroline, phenylmethanesulfonyl fluoride, and pepstatine; Asclepias curassavica [Liggieri 2009]
- (2S,3S)-3-(N-[(S)-1-[N-(4-guanidinobutyl)carbamoyl]3-methylbutyl]carbamoyl)oxirane-2-carboxylic acid (i.e. E-64, complete immediate and irreversible inhibition at 10 mM after 30 min incubation); Asclepias curassavica [Liggieri 2009]
- E-64; Asclepias curassavica [Liggieri 2004, Liggieri 2009]
- iodoacetic acid; Asclepias syriaca [Brockbank 1979]
- NaCl (1 M, 70% loss of activity); Asclepias curassavica [Liggieri 2004]
- PCMB; Asclepias syriaca [Brockbank 1979]
- phenylmethylsulfonyl fluoride (incubation with 100 mM phenylmethylsulfonyl fluoride for 30 min decreases activity to 63% of the initial value, but inhibition is partially reverted when 12 mM cysteine is added to the reaction mixture); Asclepias curassavica [Liggieri 2009]
- Sodium tetrathionate; Asclepias syriaca [Brockbank 1979]

KM:
- Km-values for hydrolysis of aryl mesyl glycinates; Asclepias sp. [Lynn 1982]
- 0.0097 mM for N-carbobenzoxy-Lys p-nitrophenyl ester (asclepain A5); Asclepias syriaca [Lynn K.R.; Brockbank 1980]
- 0.0105 mM for N-carbobenzoxy-Lys p-nitrophenyl ester (asclepain A2); Asclepias syriaca [Lynn K.R.; Brockbank 1980]
- 0.0114 mM for N-carbobenzoxy-Lys p-nitrophenyl ester (asclepain A1); Asclepias syriaca [Lynn K.R.; Brockbank 1980]
- 0.0122 mM for N-carbobenzoxy-Lys p-nitrophenyl ester (asclepain A4); Asclepias syriaca [Lynn K.R.; Brockbank 1980]
- 0.0126 mM for N-carbobenzoxy-Lys p-nitrophenyl ester (asclepain B3); Asclepias syriaca [Lynn K.R.; Brockbank 1980]
- 0.0142 mM for N-carbobenzoxy-Lys p-nitrophenyl ester (asclepain A3); Asclepias syriaca [Lynn K.R.; Brockbank 1980]
- 0.0248 mM for N-carbobenzoxy-Lys p-nitrophenyl ester (asclepain B1); Asclepias syriaca [Lynn K.R.; Brockbank 1980]
- 0.027 mM for N-carbobenzoxy-Lys p-nitrophenyl ester (asclepain B4); Asclepias syriaca [Lynn K.R.; Brockbank 1980]
- 0.0272 mM for N-carbobenzoxy-Lys p-nitrophenyl ester (asclepain B5); Asclepias syriaca [Lynn K.R.; Brockbank 1980]
- 0.0389 mM for N-carbobenzoxy-Lys p-nitrophenyl ester (asclepain B2); Asclepias syriaca [Lynn K.R.; Brockbank 1980]
- 0.163 mM for Nalpha-CBZ-L-Gln-4-nitrophenyl ester (pH 8.5, 42°C); Asclepias curassavica [Liggieri 2009]
- 0.1634 mM for N-alpha-benzyloxycarbonyl-L-Gln-4-nitrophenyl ester (at 37°C, in 0.1 M Tris-HCl buffer (pH 8.0) containing 2 mM EDTA and 25 mM cysteine); Asclepias curassavica [Liggieri 2009]
- 0.73 mM for L-pyroglutamyl-L-phenylalanyl-L-leucine-4-nitroanilide (pH 8.5, 42°C, Lineweaver-Burk equation); Asclepias curassavica [Liggieri 2004]
- 0.82 mM for L-pyroglutamyl-L-phenylalanyl-L-leucine-4-nitroanilide (pH 8.5, 42°C, Eddie-Hofstee equation); Asclepias curassavica [Liggieri 2004]

kcat:
- 121.5 s-1 for N-alpha-benzyloxycarbonyl-L-Gln-4-nitrophenyl ester (at 37°C, in 0.1 M Tris-HCl buffer (pH 8.0) containing 2 mM EDTA and 25 mM cysteine); Asclepias curassavica [Liggieri 2009]
- 121.5 s-1 for Nalpha-CBZ-L-Gln-4-nitrophenyl ester (pH 8.5, 42°C); Asclepias curassavica [Liggieri 2009]
- 22.3 s-1 for N-carbobenzoxy-Lys p-nitrophenyl ester (asclepain A5); Asclepias syriaca [Lynn K.R.; Brockbank 1980]
- 25.8 s-1 for N-carbobenzoxy-Lys p-nitrophenyl ester (asclepain B3); Asclepias syriaca [Lynn K.R.; Brockbank 1980]
- 33.8 s-1 for N-carbobenzoxy-Lys p-nitrophenyl ester (asclepain B4); Asclepias syriaca [Lynn K.R.; Brockbank 1980]
- 34.6 s-1 for N-carbobenzoxy-Lys p-nitrophenyl ester (asclepain B1); Asclepias syriaca [Lynn K.R.; Brockbank 1980]
- 42.9 s-1 for N-carbobenzoxy-Lys p-nitrophenyl ester (asclepain A3); Asclepias syriaca [Lynn K.R.; Brockbank 1980]
- 46.2 s-1 for N-carbobenzoxy-Lys p-nitrophenyl ester (asclepain A2); Asclepias syriaca [Lynn K.R.; Brockbank 1980]
- 47.6 s-1 for N-carbobenzoxy-Lys p-nitrophenyl ester (asclepain B5); Asclepias syriaca [Lynn K.R.; Brockbank 1980]
- 49.2 s-1 for N-carbobenzoxy-Lys p-nitrophenyl ester (asclepain B2); Asclepias syriaca [Lynn K.R.; Brockbank 1980]
- 54.7 s-1 for N-carbobenzoxy-Lys p-nitrophenyl ester (asclepain A1); Asclepias syriaca [Lynn K.R.; Brockbank 1980]
- 59.6 s-1 for N-carbobenzoxy-Lys p-nitrophenyl ester (asclepain A4); Asclepias syriaca [Lynn K.R.; Brockbank 1980]

kcat/KM:
- 740000 mM-1 s-1 for N-alpha-benzyloxycarbonyl-L-Gln-4-nitrophenyl ester (at 37°C, in 0.1 M Tris-HCl buffer (pH 8.0) containing 2 mM EDTA and 25 mM cysteine); Asclepias curassavica [Liggieri 2009]

Specific activity:
- the enzyme has a specific activity of 1.0586 units/mg in crude extract and of 12.836 units/mg after 12.1 fold purification, using casein as substrate, one arbitrary enzyme unit is defined as the amount of enzyme that produces an increase of one absorbance unit per minute; Asclepias curassavica [Liggieri 2009]
- 10880 µmol/min/mg (pH 8.5, 42°C); Asclepias curassavica [Liggieri 2004]
- 12.8 µmol/min/mg (purified asclepain cII); Asclepias curassavica [Liggieri 2009]
- 4100 µmol/min/mg (asclepain A3); Asclepias syriaca [Brockbank 1979]
- 480 µmol/min/mg (substrate Z-Arg-p-nitroanilide, immobilized enzyme); Asclepias curassavica [Morcelle 2009]
- 6300 µmol/min/mg (ascepain B5); Asclepias syriaca [Brockbank 1979]

Function:
- physiological function (asclepain cII present in the latex of Asclepias curassavica is found to accelerate the blood coagulation process. Results reveal that asclepain cII present in the latex is responsible for its thrombin like activity); Asclepias curassavica [Karpagam 2013]

Localisation:
- extracellular (asclepain cI); Asclepias curassavica [Liggieri 2009]
- extracellular (asclepain cII); Asclepias curassavica [Liggieri 2009]

Source tissue:
- latex; Asclepias syriaca, Asclepias speciosa, Asclepias mexicana, Asclepias glaucescens, Asclepias curassavica, Gomphocarpus fruticosus subsp. fruticosus, Gomphocarpus fruticosus [Lynn K.R.; Brockbank 1980, Brockbank 1979, Greenberg 1955, Tablero 1991, Liggieri 2004, Obregon 2009, Morcelle 2009, Trejo 2009, Pardo 2010, Karpagam 2013]
- latex (extracted from petioles); Asclepias curassavica [Liggieri 2009]
- latex (latex extracted from petioles); Asclepias curassavica [Liggieri 2009]
- root; Asclepias syriaca, Asclepias speciosa, Asclepias mexicana [Greenberg 1955]

Post-translational modification:
- no modification (no bound carbohydrate); Asclepias syriaca [Brockbank 1979]

Subunits:
- x * 21000, asclepain A, SDS-PAGE; Asclepias syriaca [Lynn K.R.; Brockbank 1980]
- x * 23000, asclepain B, SDS-PAGE; Asclepias syriaca [Lynn K.R.; Brockbank 1980]
- x * 23057, calculated; Asclepias curassavica [Obregon 2009]
- x * 23200, mass spectrometry; Asclepias curassavica [Liggieri 2004]
- x * 23406, calculated; Gomphocarpus fruticosus subsp. fruticosus [Trejo 2009]
- x * 23500, asclepain cII, SDS-PAGE, x * 23590, asclepain cII, mass spectrometry; Asclepias curassavica [Liggieri 2009]
- x * 23513, calculated; Asclepias curassavica [Obregon 2009]
- monomer (1 * 23000, carboxymethylated asclepain A3 and carboxymethylated asclepain B5, SDS-PAGE); Asclepias syriaca [Brockbank 1979]
- monomer (1 * 23300, asclepain Ag7, SDS-PAGE); Asclepias glaucescens [Tablero 1991]
- monomer (1 * 23400, asclepain Ag3, SDS-PAGE); Asclepias glaucescens [Tablero 1991]
- monomer (1 * 24200, asclepain Ag8, SDS-PAGE); Asclepias glaucescens [Tablero 1991]
- monomer (1 * 24400, asclepain Ag6, SDS-PAGE); Asclepias glaucescens [Tablero 1991]

Molecular weight:
- 19000 Da (asclepain B5, gel filtration); Asclepias syriaca [Brockbank 1979]
- 21000 Da (x * 21000, asclepain A, SDS-PAGE); Asclepias syriaca [Lynn K.R.; Brockbank 1980]
- 21800 Da (asclepain Ag3, gel filtration); Asclepias glaucescens [Tablero 1991]
- 22500 Da (asclepain Ag6, gel filtration); Asclepias glaucescens [Tablero 1991]
- 22600 Da (asclepain Ag7, gel filtration); Asclepias glaucescens [Tablero 1991]
- 22700 Da (asclepain Ag8, gel filtration); Asclepias glaucescens [Tablero 1991]
- 23000 Da (1 * 23000, carboxymethylated asclepain A3 and carboxymethylated asclepain B5, SDS-PAGE); Asclepias syriaca [Brockbank 1979]
- 23000 Da (x * 23000, asclepain B, SDS-PAGE); Asclepias syriaca [Lynn K.R.; Brockbank 1980]
- 23057 Da (x * 23057, calculated); Asclepias curassavica [Obregon 2009]
- 23200 Da (x * 23200, mass spectrometry); Asclepias curassavica [Liggieri 2004]
- 23300 Da (1 * 23300, asclepain Ag7, SDS-PAGE); Asclepias glaucescens [Tablero 1991]
- 23400 Da (1 * 23400, asclepain Ag3, SDS-PAGE); Asclepias glaucescens [Tablero 1991]
- 23406 Da (x * 23406, calculated); Gomphocarpus fruticosus subsp. fruticosus [Trejo 2009]
- 23500 Da (SDS-PAGE); Asclepias curassavica [Liggieri 2009]
- 23500 Da (x * 23500, asclepain cII, SDS-PAGE, x * 23590, asclepain cII, mass spectrometry); Asclepias curassavica [Liggieri 2009]
- 23513 Da (x * 23513, calculated); Asclepias curassavica [Obregon 2009]
- 23590 Da (MALDI-TOF mass spectrometry); Asclepias curassavica [Liggieri 2009]
- 23590 Da (x * 23500, asclepain cII, SDS-PAGE, x * 23590, asclepain cII, mass spectrometry); Asclepias curassavica [Liggieri 2009]
- 24000 Da (asclepain A3, gel filtration); Asclepias syriaca [Brockbank 1979]
- 24200 Da (1 * 24200, asclepain Ag8, SDS-PAGE); Asclepias glaucescens [Tablero 1991]
- 24400 Da (1 * 24400, asclepain Ag6, SDS-PAGE); Asclepias glaucescens [Tablero 1991]

pH optimum:
- 6-8 (hydrolysis of N-benzoyl-L-Arg ethyl ester, asclepain Ag7); Asclepias glaucescens [Tablero 1991]
- 7-7.5 (hydrolysis of casein, asclepain B5); Asclepias syriaca [Brockbank 1979]
- 7.5-8.5 (hydrolysis of casein, asclepain A3); Asclepias syriaca [Brockbank 1979]
- 8.5; Asclepias curassavica [Liggieri 2004, Liggieri 2009]
- 9.4-10.2 (asclepain cII); Asclepias curassavica [Liggieri 2009]

pH range:
- 5-9 (pH 5.0: about 70% of maximal activity, pH 9.0: about 30% of maximal activity, hydrolysis of N-benzoyl-L-Arg ethyl ester, asclepain Ag7); Asclepias glaucescens [Tablero 1991]
- 7.5-9; Asclepias curassavica [Liggieri 2004]
- 9.4-10.2 (asclepain cII shows maximum activity within the range of pH 9.4 and 10.2 with casein as substrate); Asclepias curassavica [Liggieri 2009]

Temperature optimum:
- 42 °C (assay at); Asclepias curassavica [Liggieri 2009]

pI:
- 9.3 (above, asclepain cII, isoelectric focusing); Asclepias curassavica [Liggieri 2009]
- 9.3 (higher than, isoelectric focusing); Asclepias curassavica [Liggieri 2004]
- 9.3 (isoelectric focusing); Asclepias curassavica [Liggieri 2009]
- 9.7 (calculated); Gomphocarpus fruticosus subsp. fruticosus [Trejo 2009]
- 9.78 (calculated); Asclepias curassavica [Obregon 2009]
- 9.82 (calculated); Asclepias curassavica [Obregon 2009]

pH stability:
- unstable in acid or alkali; Asclepias syriaca, Asclepias speciosa, Asclepias mexicana [Greenberg 1955]
- 10 (1 h, asclepain cII, about 95% of the residual activity); Asclepias curassavica [Liggieri 2009]
- 10 (asclepain cII shows a high stability at pH 10.0 retaining about 95% of the residual activity after 1 h); Asclepias curassavica [Liggieri 2009]
- 8.5 (2 h at 37°C, stable, 4 h, 30% loss of activity); Asclepias curassavica [Liggieri 2004]

Thermal stability:
- purified asclepain cII shows poor thermostability, profile, overview; Asclepias curassavica [Liggieri 2009]
- 37 °C (2 h at pH 8.5, stable, 4 h, 30% loss of activity); Asclepias curassavica [Liggieri 2004]
- 40 °C (2 h, stable); Asclepias curassavica [Liggieri 2004]
- 50 °C (2 h, asclepain cII, 30% remaining activity); Asclepias curassavica [Liggieri 2009]
- 50 °C (2 h, stable); Asclepias curassavica [Liggieri 2004]
- 50-70 °C (asclepain cII exhibits poor thermostability, as only 30% of its activity is retained after 2 h of incubation at 50°C, at 60-70°C the loss of activity is rapid); Asclepias curassavica [Liggieri 2009]
- 60 °C (2 h, stable); Asclepias curassavica [Liggieri 2004]
- 70 °C (40 min, complete inactivation); Asclepias curassavica [Liggieri 2004]

Cloning:
- expressed in Pichia pastoris; Gomphocarpus fruticosus subsp. fruticosus [Trejo 2009]

Purification:
- cation exchange chromatography; Asclepias curassavica [Obregon 2009]
- native asclepain cII 12.1fold to homogeneity by cation exchange chromatography, separation from asclepain cI; Asclepias curassavica [Liggieri 2009]
- partial purification; Gomphocarpus fruticosus [Pardo 2010]
- separation of asclepain cI from asclepain cII; Asclepias curassavica [Liggieri 2009]
- SP-Sepharose column chromatography, gel filtration; Asclepias curassavica [Liggieri 2009]

Application:
- food industry (asclepain f is less adequate as coagulant in cheesemaking); Gomphocarpus fruticosus [Pardo 2010]

Names used:
- asclepain c; Asclepias curassavica [Morcelle 2009]
- asclepain cI; Asclepias curassavica [Liggieri 2004, Liggieri 2009, Obregon 2009]
- asclepain cII; Asclepias curassavica [Liggieri 2009, Obregon 2009, Karpagam 2013]
- asclepain f; Gomphocarpus fruticosus [Pardo 2010]
- asclepain f (synthesized as preproenzyme); Gomphocarpus fruticosus subsp. fruticosus [Trejo 2009]
- papain-like endopeptidase; Asclepias curassavica [Liggieri 2009]
- papain-like protease; Asclepias curassavica [Liggieri 2009]

References:
[Lynn 1982] Lynn, K.R.; Clevette-Radford, N.A. A comparison of esterolytic mechanism of several sulfhydryl proteases (1982), Bioorg. Chem., 11, 96-100.
[Lynn K.R.; Brockbank 1980] Lynn K.R.; Brockbank, W.J.; Clevette, N.A. Multiple forms of the asclepains. Cysteinyl proteases from milkweed (1980), Biochim. Biophys. Acta, 612, 119-125.
[Brockbank 1979] Brockbank, W.J.; Lynn, K.R. Purification and preliminary characterization of two asclepains from the latex of Asclepias syriaca L. (milkweed) (1979), Biochim. Biophys. Acta, 578, 13-22.
[Greenberg 1955] Greenberg, D.M. Plant proteolytic enzymes (1955), Methods Enzymol., 2, 54-64.
[Tablero 1991] Tablero, M.; Arreguin, R.; Arreguin, B.; Soriano, M.; Sanchez, R.I.; Romero, A.R.; Hernandez-Arana, A. Purification and characterization of multiple forms of asclepain g from Asclepias glaucescens H.B.K. (1991), Plant Sci., 74, 7-15.
[Lynn 1983] Lynn, K.R. Definition of the site of reactivity of the ancestral protease of the papain type (1983), Phytochemistry, 22, 2485-2487.
[Liggieri 2004] Liggieri, C.; Arribere, M.C.; Trejo, S.A.; Canals, F.; Aviles, F.X.; Priolo, N.S. Purification and biochemical characterization of asclepain c I from the latex of Asclepias curassavica L (2004), Protein J., 23, 403-411.
[Liggieri 2009] Liggieri, C.; Obregon, W.; Trejo, S.; Priolo, N. Biochemical analysis of a papain-like protease isolated from the latex of Asclepias curassavica L (2009), Acta Biochim. Biophys. Sin. (Shanghai), 41, 154-162.
[Obregon 2009] Obregon, W.D.; Liggieri, C.S.; Trejo, S.A.; Aviles, F.X.; Vairo-Cavalli, S.E.; Priolo, N.S. Characterization of papain-like isoenzymes from latex of Asclepias curassavica by molecular biology validated by proteomic approach (2009), Biochimie, 91, 1457-1464.
[Morcelle 2009] Morcelle, S.; Liggieri, C.; Bruno, M.; Priolo, N.; Clapés, P. Screening of plant peptidases for the synthesis of arginine-based surfactants (2009), J. Mol. Catal. B, 57, 177-182.
[Trejo 2009] Trejo, S.A.; Lopez, L.M.; Caffini, N.O.; Natalucci, C.L.; Canals, F.; Aviles, F.X. Sequencing and characterization of asclepain f: the first cysteine peptidase cDNA cloned and expressed from Asclepias fruticosa latex (2009), Planta, 230, 319-328.
[Pardo 2010] Pardo, M.; Bruno, M.; Sequeiros, C.; Trejo, S.; López, L.; Caffini, N.; Natalucci, C. New plant endopeptidases with potential application in cheesemaking (2010), Acta Aliment., 39, 211-221.
[Karpagam 2013] Karpagam, N.; Viswanathan, S.; Prabhu, S.; Somasundaram, S.; Sivanandham, M. Biochemical and In silico clotting activity of latex from Asclepias curassavica. L (2013), Int. J. Pharm. Bio Sci., 4, B542-B552.